Type: synthetic organic

Targets:
mPGES1 [Ptges] (inhibitor, inhibition; pIC50 6.1; rat; PMID 24045148)
mPGES1 [PTGES] (inhibitor, inhibition, selective; pIC50 7.1; human; PMID 24045148)
mPGES1 [Ptges] (inhibitor, inhibition; pIC50 6.0; rat)
mPGES1 [PTGES] (inhibitor, inhibition; pIC50 6.7; human)

Ligand: compound III [PMID: 24045148]